MNXR204221: reaction in the MetaNetX namespace

Reaction: 4-Aminobenzoylglycine [side 1] = 4-Aminobenzoylglycine [side 2]
Mass and charge balanced. Transport between compartments.

The same reaction in each source database:
- VMH AMN_B_GLYte: 4-Aminobenzoylglycine [cytosol] => 4-Aminobenzoylglycine [extracellular]
- VMH AMN_B_GLYtepp: 4-Aminobenzoylglycine [cytosol] => 4-Aminobenzoylglycine [periplasm]
- VMH AMN_B_GLYtex: 4-Aminobenzoylglycine [extracellular] => 4-Aminobenzoylglycine [periplasm]
